Kinetic measurements of one enzymatic reaction
Escherichia coli: polyphosphate kinase (EC 2.7.4.1), ppk (P0A7B1). Source: Polyphosphate kinase as a nucleoside diphosphate kinase in Escherichia coli and Pseudomonas aeruginosa (PMID 9012801).
  forward direction; 37 °C; concentration(UDP) 0.001 M, concentration(unknown compound) 0.0029 mg/ml, concentration(Polyphosphate) 0.0001 M, kcat 0.1167 s^-1

Reaction: UDP + Polyphosphate <-> UTP + Polyphosphate (SABIO-RK)